Relations of Homo sapiens SMPD3 in Comparative Toxicogenomics Database, through Pathway Commons

SMPD3 is affected by 2,2',4,4',5,5'-hexachlorobiphenyl [PMID 20005886, 34627992]; 2,3,7,8-tetrachlorodibenzodioxine [PMID 19933214, 23152189]; Aflatoxin B2 alpha [PMID 30157460]; Arsenic [PMID 32525701]; Arsenic Trioxide [PMID 20458559]; BKM120 [PMID 36139627]; Lactic Acid [PMID 30851411]; Lasiocarpine [PMID 32234424, 35690182]; N(alpha)-methyl-L-tryptophan [PMID 31054353]; N-Nitrosopyrrolidine [PMID 32234424, 35690182]; O-methyleugenol [PMID 32234424, 35690182]; S-(1,2-dichlorovinyl)-L-cysteine [PMID 35811015]; aflatoxin B1 [PMID 32234424, 35690182]; all-trans-retinoic acid [PMID 23724009]; aristolochic acid A [PMID 33212167]; benzo[a]pyrene [PMID 27901495, 32234424, 35690182]; benzo[e]pyrene [PMID 30157460]; birabresib [PMID 35486664]; camptothecin [PMID 19698806]; clothianidin [PMID 35690182]; copper(II) sulfate [PMID 19549813]; daunorubicin [PMID 19698806]; hydrogen peroxide [PMID 17498692, 20044591]; methapyrilene [PMID 30157460]; ozone [PMID 35430440].
SMPD3 is affected by paracetamol [PMID 26690555]; propanal [PMID 26079696]; sodium arsenite [PMID 29301061, 34032870, 37682722]; sotorasib [PMID 36139627]; trametinib [PMID 36139627]; triclosan [PMID 30510588]; tris(2-butoxyethyl) phosphate [PMID 29024780]; urethane [PMID 28818685]; valproic acid [PMID 29154799].